Membrane-bound transcription factor site-2 protease (MBTPS2, UniProt O43462)

Organism: Homo sapiens
Cofactors: Zinc
EC: 3.4.24.85

Function
Involved in regulated intramembrane proteolysis (RIP) that is the cleavage of membrane-spanning regulatory proteins by proteases within the plane of the membrane. It cleaves sterol-regulatory element-binding proteins (SREBPs) within the first transmembrane segment, thereby releasing the N-terminal segment with a portion of the transmembrane segment attached. Mature N-terminal fragments shuttle to the nucleus and activate gene transcription (PubMed:9659902, PubMed:27380894). Involved in RIP-mediated regulation of bone formation (PubMed:27380894).

Reactions catalysed
SCAP/SREBF => Sterol regulatory element-binding protein 1 + Sterol regulatory element-binding protein cleavage-activating protein